M_3_Hydroxy_isobutyrate (cpd16269) in ModelSEED biochemistry

formula C4H7O3, charge -1, mass 103.0

BiGG 3hmp

Formed in:
- H2O + M_3_Hydroxy_isobutyryl_CoA <=> CoA + 2 H+ + M_3_Hydroxy_isobutyrate (rxn11392)
Consumed in:
- NAD + M_3_Hydroxy_isobutyrate <=> NADH + H+ + M_R_Methylmalonate_semialdehyde (rxn11393)